Relations of Homo sapiens SNRPGP15 in Comparative Toxicogenomics Database, through Pathway Commons

SNRPGP15 is affected by butan-1-ol [PMID 29432896].